Regulon: ScrR regulon
Organism: Paenibacillus sp. JDR-2
Source: RegPrecise 3
Regulator type: Transcription factor
Regulation mode: repressor
Size: 5 genes in 2 operons
Method: comparative genomics reconstruction; positions are relative to the first gene's start codon
Biological process: Sucrose utilization
Effector: Sucrose
Regulator family: LacI
Regulator locus tag: Pjdr2_5212
Regulog: ScrR - Bacillales

Regulated operons:
- scrR. Site: TATGTCAACCGGATGACATA at -122 (score 7.3). Genes: scrR (Pjdr2_5212): Sucrose utilization transcriptional regulator ScrR, LacI family.
- sacH-sacG-sacF-sacC. Site: TATGTCATCCGGTTGACATA at -103 (score 7.3). Genes: sacH (Pjdr2_5213): Predicted fructose oligosaccharide ABC transporter, membrane-spanning permease protein; sacG (Pjdr2_5214): Predicted fructose oligosaccharide ABC transporter, membrane-spanning permease protein 2; sacF (Pjdr2_5215): Predicted fructose oligosaccharide ABC transporter, substrate-binding protein; sacC (Pjdr2_5216): Levanase (EC 3.2.1.65).
